Schematic overview of the proposed BDNF-TrkB-FRS3 signaling pathway, its role in energy balance regulation, and its connection to the leptin-melanocortin pathway
Missense variants in FRS3 affect body mass index in populations of diverse ancestries. Andrea B. Jonsdottir, et al. Nat Commun. 2025;16(NA). PMC11937519, F4

Key anorexigenic components are illustrated in dark blue for the leptin-melanocortin pathway and lighter blue for the BDNF-TrkB-FRS3 pathway. Pointed arrows between the components represent activation of downstream proteins, where whole pointed arrows indicate that the linking mechanisms are well-established and dotted pointed arrows indicate that mechanisms remain to be clarified. The leptin-melanocortin pathway is activated in response to increased leptin levels and other hormones in the feeding state, resulting in decreased appetite and food intake, increased energy expenditure, and lower BMI. It also has an inhibiting mechanism, illustrated in light blue to the left, where AGRP acts as an antagonist of MC4R in response to low leptin levels with food deprivation, resulting in MC4R inhibition, increased appetite, decreased energy expenditure, and higher BMI. The BDNF-TrkB pathway is thought to be activated downstream of the leptin-melanocortin pathway to mediate its effect on energy balance. We postulate that FRS3 is a link in the undiscovered downstream signaling cascade of BDNF and TrkB. Components of these pathways are associated with both monogenic and polygenic forms of obesity, with the supporting evidence summarized to the right in the figure. Created in BioRender. Aegisdottir, H. (2025) https://BioRender.com/ a25a422. LEPR leptin receptor, AGRP agouti-related protein, POMC pro-opiomelanocortin, α-MSH α-melanocyte stimulating hormone, PCSK1 proprotein convertase subtilisin/kexin type 1, pLoF predicted loss-of-function, MC4R melanocortin 4 receptor, BDNF, brain derived neurotrophic factor, TrkB tropomyosin receptor kinase B, FRS3 fibroblast growth factor receptor substrate 3, EAF effect allele frequency

Text mining of the figure suggests these Homo sapiens genes: LEPR, AGRP, POMC, MC4R, PCSK1, MICE, BDNF, FRS3
